Scheme of FOP pathogenesis and the involvement of NFKB signalling
Role of the NF-kB signalling pathway in heterotopic ossification: biological and therapeutic significance. Fangzhou Liu, et al. Cell Commun Signal. 2024;22(NA). PMC10910758, F6

Scheme of FOP pathogenesis and the involvement of NF-κB signalling. FOP is characterized by an autoinflammatory state and immune overactivation in soft tissues, involving immune cells like mast cells, T cells, and monocytes/macrophages. These immune cells create an inflammatory environment, which further activates monocytes/macrophages through the TLR4-related proinflammatory signalling pathway. The ACVR1 R206H mutation enhances the responsiveness of the ALK2 receptor to BMP and activin A, activating the smad signalling pathway and promoting the expression of growth factors, including TGF-β. ACVR1 and TLR4 can also activate TAK1 to promote NF-κB signalling activation, leading to the expression of inflammatory cytokines (TNF-α, IL-1β) and growth factors (VEGF). Inflammasome activation may also contribute to cytokine secretion. Monocyte-secreted molecules like TGF-β and IL-1β recruit MSCs/TSC by activating NF-κB and smad signalling. In MSCs committed to an osteogenic fate, NF-κB and smad synergistically promote osteogenic gene expression (OCN, Sox9, Runx2, Inhibitor of DNA Binding 1 (Id1)). In MSCs committed to a chondrogenic fate, ACVR1 mutation-induced ENPP2 activates mTOR signalling via lysophosphatidic acid (LPA) receptor binding, leading to NF-κB activation and chondrogenesis. Chondrocytes undergo maturation, degradation, and replacement, while osteoblasts differentiate into osteocytes, ultimately resulting in ectopic bone formation (Created with BioRender.com)

Text mining of the figure suggests these Homo sapiens genes: ACVR1, AN, SMAD9, SMAD1, SMAD5, TLR4, SMAD4, HMGB1, MSC, ENPP2, LPA, MTOR, SOX9, ID1, RUNX2
